MNXR205804: reaction in the MetaNetX namespace

Reaction: H2 + a 2-demethylmenaquinone = 2-demethylmenaquinol-8
Not balanced or not checked.

The same reaction in each source database:
- VMH HYD3: 2-Demethylmenaquinone 8 + Hydrogen => 2-Demethylmenaquinol 8
